A KEGG ortholog group

This ortholog is Polymycovirus RNA-directed RNA polymerase.
KEGG ortholog K26699
Symbol: RdRp
